Citalopram aldehyde
KEGG compound C16612

[Properties]
* Formula: C18H14FNO2
* Exact mass: 295.1009
* Mol weight: 295.31

[Reactions]
* Citalopram + Oxygen + H2O <=> Citalopram aldehyde + Dimethylamine + Hydrogen peroxide (R08346, EC 1.4.3.4)
* Demethylcitalopram + Oxygen + H2O <=> Citalopram aldehyde + Methylamine + Hydrogen peroxide (R08347, EC 1.4.3.4)
* Didemethylcitalopram + H2O + Oxygen <=> Citalopram aldehyde + Ammonia + Hydrogen peroxide (R08348, EC 1.4.3.4)
* Citalopram aldehyde + H2O + Oxygen <=> Citalopram propionic acid + Hydrogen peroxide (R08349, EC 1.2.3.1)

[Pathways]
* Drug metabolism - cytochrome P450 (map00982)

[Cross-references]
* PubChem: 51090938
* ChEBI: 80607
* J-GLOBAL: J2.804.066K
